Relations of Homo sapiens RET in Comparative Toxicogenomics Database, through Pathway Commons
Pathway Commons computed the links between genes from records about chemicals. Many just mean that two genes share a chemical or a treatment in the cited papers.

RET changes the state of MMP2 [PMID 21195159].
RET has its expression controlled by EGF [PMID 24758408]; ESR1 [PMID 19059307, 33405908]; ESR2 [PMID 19059307]; NOG [PMID 27188386].
RET is affected by 17beta-estradiol [PMID 20823114, 24758408, 26865669, 28711546, 31614463]; 2,3,7,8-tetrachlorodibenzodioxine [PMID 22903824]; 5-azacytidine [PMID 20823114]; Arsenic [PMID 21195159]; DDD [PMID 28263720]; DDE [PMID 28263720]; DDT [PMID 28263720]; Enterolactone [PMID 19167446]; Indeno[1,2,3-cd]pyrene [PMID 32251684]; L-cysteine [PMID 21195159]; Meclizine [PMID 12388792]; Methazolamide [PMID 12388792]; Nor-9-carboxy-delta9-THC [PMID 30521419]; Resveratrol [PMID 19167446, 23557933]; S-(1,2-dichlorovinyl)-L-cysteine [PMID 35811015]; Verapamil [PMID 12388792]; afimoxifene [PMID 21233418]; aflatoxin B1 [PMID 30157460]; aldehyde [PMID 25014914]; aldrin [PMID 28263720]; all-trans-retinoic acid [PMID 9165114, 16012519, 16319112, 16849523, 17431108, 17435603 and 7 more]; benzo[a]pyrene [PMID 27901495, 30157460]; benzo[e]pyrene [PMID 30157460]; bis(2-ethylhexyl) phthalate [PMID 31163220]; bisphenol A [PMID 27312807, 28711546, 30951980, 32156529].
RET is affected by bucladesine [PMID 20823114]; butanal [PMID 26079696]; cadmium dichloride [PMID 12634122]; calcitriol [PMID 16002434]; clomiphene [PMID 26865669]; copper(II) sulfate [PMID 19549813]; coumestrol [PMID 19167446]; dichromium trioxide [PMID 12634122]; dieldrin [PMID 28263720]; diethylstilbestrol [PMID 26865669]; dorsomorphin [PMID 27188386]; endrin [PMID 28263720]; entinostat [PMID 26272509, 27188386]; estrogen [PMID 21233418]; estrone [PMID 26865669]; fonofos [PMID 22847954]; fulvestrant [PMID 26865669]; genistein [PMID 12075121, 26865669]; hexachlorocyclohexane [PMID 28263720]; imatinib methanesulfonate [PMID 15709206]; irbesartan [PMID 16164579]; ivermectin [PMID 33405908]; lead diacetate [PMID 12634122]; lipopolysaccharide [PMID 35811015]; medroxyprogesterone acetate [PMID 20823114].
RET is affected by megestrol [PMID 12388792]; mercury dibromide [PMID 26272509, 27188386]; mestranol [PMID 26865669]; methapyrilene [PMID 30157460]; methylarsonous acid [PMID 23487506]; methylmercury chloride [PMID 28001369]; nickel atom [PMID 24768652, 25583101]; p-chloromercuribenzoic acid [PMID 26272509, 27188386]; parathion [PMID 22847954]; pentanal [PMID 26079696]; phenylmercury acetate [PMID 26272509, 27188386]; picene [PMID 32251684]; pinostrobin [PMID 37777166]; ponatinib [PMID 19878872, 21561767]; propanal [PMID 26079696]; raloxifene hydrochloride [PMID 19059307, 26865669]; rigosertib [PMID 25472472]; simvastatin [PMID 28263720]; sodium arsenite [PMID 12634122, 28589171]; sorafenib [PMID 17664273]; sulindac [PMID 12388792]; tamoxifen [PMID 19059307, 24758408]; tebuconazole [PMID 30458266]; terbufos [PMID 22847954]; thapsigargin [PMID 22378314].
RET is affected by trichostatin A [PMID 24935251]; triclosan [PMID 29596926, 30510588]; tunicamycin [PMID 22378314]; valproic acid [PMID 17963808, 23179753, 24935251, 25979313, 26272509, 27188386 and 2 more]; vandetanib [PMID 17431108]; vorinostat [PMID 27188386].